Relations of Homo sapiens CHDH in HumanCyc, through Pathway Commons
Pathway Commons derived these pairs by rule from the database's reactions. Any PMIDs belong to those reactions, and may not test the pair.

CHDH catalyses a step that follows the step catalysed by ACHE [PMID 23906661]; BCHE [PMID 23906661]; CH25H [PMID 9852097, 23906661]; COQ7 [PMID 10501970, 23906661]; DIO1 [PMID 23906661]; DIO2 [PMID 10403186, 11108274, 12586771, 18339710, 18821722, 23906661]; DIO3 [PMID 7593630, 12586771, 12746313, 18339710, 18821722, 23906661]; ENPP2 [PMID 12176993, 23906661]; MOCOS [PMID 23906661]; MOCS1 [PMID 23906661]; PHOSPHO1 [PMID 15175005, 23906661]; PLD1 [PMID 8530346, 11481335, 15321791, 20359546, 23906661]; PLD2 [PMID 23906661]; PLD3 [PMID 23906661]; PLD4 [PMID 23906661]; PLD6 [PMID 23906661]; PTDSS1 [PMID 19014349, 23906661]; PTGS1 [PMID 1907252, 23906661]; PTGS2 [PMID 7568157, 12391014, 15753205, 16373578, 23906661]; SCLY [PMID 23906661]; SLC44A1 [PMID 12951056, 14429690, 19357133, 23906661]; SLC5A7 [PMID 23906661]; TYR [PMID 11171088, 23906661]; TYRP1 [PMID 23906661].
CHDH catalyses a step that precedes the step catalysed by CH25H [PMID 9852097, 23906661]; COQ7 [PMID 10501970, 23906661]; DIO1 [PMID 23906661]; DIO2 [PMID 10403186, 11108274, 12586771, 18339710, 18821722, 23906661]; DIO3 [PMID 7593630, 12586771, 12746313, 18339710, 18821722, 23906661]; MOCOS [PMID 23906661]; MOCS1 [PMID 23906661]; PTGS1 [PMID 1907252, 23906661]; PTGS2 [PMID 7568157, 12391014, 15753205, 16373578, 23906661]; SCLY [PMID 23906661]; TYR [PMID 11171088, 23906661]; TYRP1 [PMID 23906661].